Possible Homo sapiens genes, matched automatically to the figure's text: RFC1, ATIC, MTHFR, TH, TYMS, DHFR, TLR2, ACE2, HMGB1, TLR4

Caption: Methotrexate has been recognized by the World Health Organization as an ‘essential medication’, principally due to its broad diversity of mechanisms of action. Methotrexate can be utilized at low doses to take advantage of its dynamic range of anti-inflammatory mechanisms (particularly beneficial in the management of rheumatoid arthritis), or at high doses to eradicate a range of malignancies, or in circumstances of fulminant inflammatory conditions where conventional approaches have been futile. In this figure we emphasize the pleiotropic and discretely targeted actions of high-dose methotrexate, as a hypothetical intervention for SARS-CoV-2 triggered PANIC Attack. The viral infection produces a severe variant of COVID-19 following the simultaneous activation of the diverse limbs of the human immune network (). As such, productive therapeutic strategies are likely combinations of different agents targetting distinctly different mechanisms of immune activation, or monotherapies endowed with a diversity of actions capable of counteracting the PANIC Attack triggered by SARS-CoV-2. In A) we showcase methotrexate as a potent inhibitor of the folate-dependent enzyme systems, especially those which are essential in rapidly dividing cells; such as those of the hyper-activated immune system, given that the cell cycle synthesis (S) phase requires nucleoside precursors for the synthesis of both DNA and RNA by the de novo pathways; and as such for RNA replication of the SARS-CoV-2 agent. Other body cells overcome this base synthesis blockade by utilizing the so-called salvage pathways, where partially assembled and partially broken down bases can be utilized to complete the synthesis; which are not available to rapidly dividing cells and microbes such as SARS-CoV-2. MTX is polyglutamated following entry into cells, a molecular modification which serves to prevent its efflux back out of the cell. Once inside the cell, this form of the molecule effectively inhibits dihydrofolate reductase among other folate dependent enzyme systems, which ultimately inhibits the de novo biosynthetic pathways for purines and pyrimidines (necessary for both DNA and RNA); and as such it reduces RNA replication of the virus. In B) we illustrate the inhibitory effects of MTX on multiple transmembrane signaling pathways involved in inflammation, including the JAK-STAT pathways that are activated by a host of inflammatory cytokines such as IL-2, IL-6, IL-12, IL-15, GM-CSF, and IFNγ. We also illustrate the role of the NFκB signaling pathway for a series of inflammatory mediators such as IL-1β, IL-6, TNFα, and for matrix matalloproteases. MTX inhibits the production of these inflammatory mediators, but also liberates reactive oxygen species (ROS) that then trigger JNK activation, which promotes p53 activity that inhibits NFκB (thereby blocking the effector functions of proinflammatory cytokines). Further JNK activation also activates the c-Fos and c-Fun pathways that culminate in pro-apoptotic gene expression and increased sensitivity to apoptosis. In C) we illustrate the ability of MTX to block HMGB1 binding to RAGE receptor, and thereby aborting the multiple downstream immune effector injury mechanisms that converge to destroy the lung alveoli in severe COVID-19. The attenuation of immune cell maturation, migration and transmigration across the alveoli epithelia (utilizing matrix metalloproteinases which digest fibronectin, collagen, and other matrix elements that constitute the integrity of tissue elements), and the release of cytokines and other inflammatory mediators by either active release mechanisms, or via their passive release secondary to the expulsion from damaged or dying cells are additional alveolar injury pathways that are blocked by MTX. In D) we emphasize a series of risk mitigation interventions that are crucial when using HDMTX-LR (all of which are further discussed in the text).
Paper: Part II. high-dose methotrexate with leucovorin rescue for severe COVID-19: An immune stabilization strategy for SARS-CoV-2 induced ‘PANIC’ attack. Elliot M. Frohman, et al. J Neurol Sci. 2020 Aug 15;415:116935-116935. PMC7241359, F1
Pathway figure: Methotrexate has been recognized by the World Health Organization as an ‘essential medication’, principally due to its broad diversity of mechanisms of action
